MNXR195628: 2,3-dihydroxyindole:oxygen 2,3-oxidoreductase (decyclizing)

Reaction: 2,3-dihydroxyindole (MNXM1367395) + O2 (MNXM735438) = CO2 (MNXM13) + anthranilate (MNXM188) + H(+) (MNXM1)
Mass and charge balanced.
Compounds:
- 2,3-dihydroxyindole (MNXM1367395; chebi:17828), C8H7NO2, charge 0, SMILES OC1=C(O)C2=C(C=CC=C2)N1
- O2 (MNXM735438; chebi:15379), O2, charge 0, SMILES O=O
- CO2 (MNXM13; chebi:16526), CO2, charge 0, SMILES O=C=O
- anthranilate (MNXM188; chebi:16567), C7H6NO2, charge -1, SMILES NC1=C(C(=O)[O-])C=CC=C1
- H(+) (MNXM1; mnx:PROTON), H, charge 1, SMILES [H+]
EC numbers: 1.13.11.23 (2,3-dihydroxyindole 2,3-dioxygenase)

The same reaction in each source database:
- KEGG R00983 (2,3-dihydroxyindole:oxygen 2,3-oxidoreductase (decyclizing)): 2,3-Dihydroxyindole + Oxygen <=> Anthranilate + CO2
- MetaCyc 23-DIHYDROXYINDOLE-23-DIOXYGENASE-RXN: 2,3-dihydroxyindole + dioxygen => H+ + anthranilate + CO2
- Rhea 19445: 2,3-dihydroxyindole + O2 = anthranilate + CO2 + H(+)
